Pathway figure: EV71 induces multiple cellular inflammatory signals and Ca2+-dependent signals
Paper: Antiviral and Inflammatory Cellular Signaling Associated with Enterovirus 71 Infection. Yuefei Jin, et al. Viruses. 2018 Apr;10(4):155. PMC5923449, Figure 2
Possible Homo sapiens genes, matched automatically to the figure's text: SRC, TAB1, TAB2, TAB3, MT-CO2, JUN, EGF

Caption: EV71 induces multiple cellular inflammatory signals and Ca2+-dependent signals. Epidermal growth factor receptor (EGFR)-dependent signaling plays an important role in the pathogenesis of inflammation through regulation of pro-inflammatory genes. EV71 infection induces cyclooxygenase-2 (COX-2) and prostaglandin E2 (PGE2) overexpression through the c-Src/EGFR/MEK/ERK and c-Src/PDGFR/PI3K/Akt/p42/p44MAPK signal pathways. The activation of EGFR can be blocked by miR-27a. EV71 infection causes reactive oxygen species (ROS) accumulation through the integrinβ1/EGFR signals and mitochondrial damage. ROS activate JNK1/2, p38, ERK1/2, and nuclear factor-kappa B (NF-κB) directly or indirectly, and further regulate the production of multiple proinflammatory cytokines. EV71-encoded 3C protease (3Cpro) inhibits pro-inflammatory cytokine gene transcription through interactions with TAK1/TAB1/TAB2/TAB2 complexes. EV71 initiates Ca2+-dependent signaling, and Ca2+ influx. Additionally, EV71 induces host cell apoptosis by eliciting the apoptosis-inducing factor (AIF), Caspase-independent apoptotic pathway in mitochondria. The EV71 protein VP1 activates calmodulin-dependent protein kinase II (CaMKII) and further phosphorylates Vimentin, which facilitates EV71 replication.
